GLS
Organism: Homo sapiens
Identifier: O94925
Protein name: Glutaminase kidney isoform, mitochondrial

Regulation collected from pathway and interaction resources:
- PRKCE (Protein kinase C epsilon type) activates GLS [PhosphoSite, SIGNOR; PMID 29515166]
- SIRT5 (NAD-dependent protein deacylase sirtuin-5, mitochondrial) activates GLS [BioGRID, SIGNOR; PMID 30910998]
- Signalling regulators without a cited paper, each activates GLS: MYC [Wang]
- MYC (Myc proto-oncogene protein) induces transcription of GLS [ExTRI, GEREDB, KEGG, SIGNOR; PMID 19219026, 23979920]
- STAT1 (Signal transducer and activator of transcription 1-alpha/beta) induces transcription of GLS [ExTRI, NTNU.Curated, PAZAR, TRRUST, DoRothEA confidence A; PMID 22479354, 24086752]
- AR (Androgen receptor) regulates transcription of GLS [HTRIdb; PMID 20610535]
- FOXP3 (Forkhead box protein P3) regulates transcription of GLS [HTRIdb; PMID 20554955]
- JUN (Transcription factor Jun) induces transcription of GLS [SIGNOR; PMID 28111979]
- PPARG (Peroxisome proliferator-activated receptor gamma) represses transcription of GLS [SIGNOR; PMID 33754076]
- hsa-miR-122* targets the mRNA of GLS [miRTarBase; PMID 32180557]
- hsa-miR-338 targets the mRNA of GLS [miRTarBase; PMID 36050752]
- Small molecules without a cited paper, each acts on GLS: 11296583, 126941, 5743 [CancerDrugsDB]
- Phosphorylation at Ser314 by PRKCE [PhosphoSite, SIGNOR; PMID 29515166]
- Binding partners, no direction known: SNTA1 [HPRD, Lit-BM-17; PMID 11163757]

Intercellular roles and location: intracellular, receptor